Data on one enzyme class from the literature (BRENDA) (part 3 of 4)
Reaction: pyridoxamine 5'-phosphate + H2O + O2 = pyridoxal 5'-phosphate + NH3 + H2O2
Natural substrates and products in Saccharomyces cerevisiae: pyridoxamine 5'-phosphate + H2O + O2 -> pyridoxal 5'-phosphate + NH3 + H2O2 [Domitrovic 2015]
Substrates and products in Saccharomyces cerevisiae: pyridoxamine 5'-phosphate + H2O + O2 -> pyridoxal 5'-phosphate + NH3 + H2O2 [Tsuge 1984, Tsuge 1978a, Tsuge 1980, Tsuge 1979, Loubbardi 1995]; pyridoxine 5'-phosphate + H2O + O2 -> pyridoxal 5'-phosphate + H2O2 [Tsuge 1984]; Ylr456w and Ypr172w do not react with pyridoxine 5'-phosphate [Domitrovic 2015]
Cofactors in Saccharomyces cerevisiae: FMN (1 mol of FMN per mol of enzyme) [Tsuge 1980]
Metals and ions in Saccharomyces cerevisiae: no requirement for bivalent cations [Tsuge 1979]
Inhibitors (-) in Saccharomyces cerevisiae: Cd2+ (2.85 mM, 82% inhibition of pyridoxamine 5'-phosphate oxidation, 27% inhibition of pyridoxine oxidation) [Tsuge 1979]; Cu2+ (2.85 mM, 38% inhibition of pyridoxamine 5'-phosphate oxidation, 23% inhibition of pyridoxine oxidation) [Tsuge 1979]; Fe2+ (2.85 mM, 44% inhibition of pyridoxamine 5'-phosphate oxidation, 81% inhibition of pyridoxine oxidation) [Tsuge 1979]; Fe3+ (2.85 mM, 26% inhibition of pyridoxamine 5'-phosphate oxidation, 50% inhibition of pyridoxine oxidation) [Tsuge 1979]; Hg2+ (2.85 mM, 30% inhibition of pyridoxamine 5'-phosphate oxidation, 2% inhibition of pyridoxine oxidation) [Tsuge 1979]; Zn2+ (2.85 mM, 92% inhibition of pyridoxamine 5'-phosphate oxidation, 60% inhibition of pyridoxine oxidation) [Tsuge 1979]
KM in Saccharomyces cerevisiae: 0.0012 mM for pyridoxine 5'-phosphate (immobilized enzyme) [Tsuge 1978a]; 0.0027 mM for pyridoxine 5'-phosphate (soluble enzyme) [Tsuge 1978a]; 0.01 mM for pyridoxamine 5'-phosphate (immobilized enzyme) [Tsuge 1978a]; 0.018 mM for pyridoxamine 5'-phosphate (soluble enzyme) [Tsuge 1978a]; 0.000016 mM for FMN [Tsuge 1980]
kcat in Saccharomyces cerevisiae: 0.103 s-1 for pyridoxamine 5'-phosphate [Tsuge 1984]; 0.7 s-1 for pyridoxine 5'-phosphate [Tsuge 1984]
Specific activity in Saccharomyces cerevisiae: 0.0417 µmol/min/mg (activity of apoenzyme after dialysis of holoenzyme against potassium acetate buffer pH 4.0 and potassium phosphate buffer pH 7.0 for 24 h each) [Tsuge 1980]; 0.435 µmol/min/mg [Tsuge 1980]; 0.462 µmol/min/mg [Tsuge 1979]; 0.0000043 µmol/min/mg (activity in strain FL100) [Loubbardi 1995]; 0.000028 µmol/min/mg (activity in strain Al114) [Loubbardi 1995]
Subunits in Saccharomyces cerevisiae: dimer (1 * 27000 + 1 * 25000, SDS-PAGE) [Tsuge 1980]; dimer (1 * 26762, deduced from nucleotide sequence) [Loubbardi 1995]; x * 25000, SDS-PAGE [Domitrovic 2015]; x * 22700, enzyme form Ypr172w , calculated from amino acid sequence [Domitrovic 2015]; x * 23600, enzyme form Ylr456w, calculated from amino acid sequence [Domitrovic 2015]
Molecular weight in Saccharomyces cerevisiae: 25000 Da (1 * 27000 + 1 * 25000, SDS-PAGE) [Tsuge 1980]; 27000 Da (1 * 27000 + 1 * 25000, SDS-PAGE) [Tsuge 1980]; 55000 Da (analytical polyacrylamide disc gel electrophoresis) [Tsuge 1980]; 26762 Da (1 * 26762, deduced from nucleotide sequence) [Loubbardi 1995]
pH optimum in Saccharomyces cerevisiae: 8 (pyridoxine 5'-phosphate, soluble and immobilized enzyme) [Tsuge 1984]; 9 (pyridoxamine 5'-phosphate, soluble enzyme) [Tsuge 1984]; 9.5 (immobilized enzyme, pyridoxamine 5'-phosphate) [Tsuge 1984]; 7.5 (pyridoxine 5'-phosphate, immobilized enzyme) [Tsuge 1978a]; 8 (soluble enzyme) [Tsuge 1978a]; 8 (pyridoxine 5'-phosphate) [Tsuge 1978a, Tsuge 1979]; 9 (pyridoxamine 5'-phosphate, soluble and immobilized enzyme) [Tsuge 1978a]; 9 (pyridoxamine 5'-phosphate) [Tsuge 1979]
Temperature optimum in Saccharomyces cerevisiae: 36 °C (immobilized enzyme) [Tsuge 1984]; 44 °C (soluble enzyme) [Tsuge 1984]; 45 °C (soluble enzyme) [Tsuge 1978a]; 55 °C (immobilized enzyme) [Tsuge 1978a]; 45 °C [Tsuge 1979]
Temperature range in Saccharomyces cerevisiae: 25-50 °C (immobilized enzyme at 25°C: about 60% of maximal activity, soluble enzyme approx. 40%, immobilized enzyme at 50°C: about 30% of maximal activity, soluble enzyme approx. 20%) [Tsuge 1984]; 30-55 °C (at 30°C: about 50% of maximal activity, at 55°C: about 15% of maximal activity) [Tsuge 1978a]; 38-60 °C (at 38°C: about 55% of maximal activity, at 60°C: about 20% of maximal activity) [Tsuge 1978a]
Thermal stability in Saccharomyces cerevisiae: 5 °C (pH 7.0, immobilized enzyme stable for 25 days, free enzyme: rapid loss of activity) [Tsuge 1984]; 24 °C (pH 7.0, immobilized enzyme: 50% loss of activity after 10 days, free enzyme: 50% loss of activity after 2-3 days) [Tsuge 1984]; 25 °C (half-life: 4 days immobilized enzyme, less than 1 day free enzyme) [Tsuge 1978a]; 45 °C (above 45°C, loss of activity after 30 min) [Tsuge 1979]
Stability in Saccharomyces cerevisiae: immobilized enzyme is more stable than purified free enzyme against heat and pH change [Tsuge 1984]
Storage in Saccharomyces cerevisiae: approx. 25°C, immobilized enzyme, 200 mM K3PO4, pH 7.0, longer than 1 week [Tsuge 1978a]; approx. 5°C, immobilized enzyme, 200 mM K3PO4, pH 7.0, longer than 1 month [Tsuge 1978a]
Cloning in Saccharomyces cerevisiae: expression in Escherichia coli [Loubbardi 1995]; expressed in Escherichia coli BL21 DE3 Rosetta cells [Domitrovic 2015]
Purification in Saccharomyces cerevisiae: partial [Tsuge 1984, Tsuge 1978a, Tsuge 1980]; affinity chromatography [Tsuge 1979]; His Trap column chromatography and Superdex 200 gel filtration [Domitrovic 2015]
Application in Saccharomyces cerevisiae: synthesis (continuous production of pyridoxal 5'-phosphate with enzyme immobilized to iodo- and bromoacetyl polysaccharides) [Tsuge 1984]
Substrates and products in Rattus norvegicus: pyridoxamine 5'-phosphate + H2O + O2 -> pyridoxal 5'-phosphate + NH3 + H2O2 [Takeuchi 1985, Nutter 1983, Langham 1982, Merrill 1978, Cash 1980]; pyridoxine 5'-phosphate + FMN -> pyridoxal 5'-phosphate + FMNH2 [Takeuchi 1985, Merrill 1978, Cash 1980]; N-(5'-phosphopyridoxyl)-tryptamine + FMN + H2O -> ? (radio-labeled substrate N-(5'-phosphopyridoxyl)-[3H]tryptamine) [Langham 1982]; N-phosphopyridoxyl tryptamine + H2O + O2 -> pyridoxal 5'-phosphate + tryptamine + H2O2 [Langham 1982]; pyridoxamine 5'-phosphate + FMN + H2O + 2 H+ -> pyridoxal 5'-phosphate + FMNH2 + NH3 [Cash 1980]
Cofactors in Rattus norvegicus: FMN [Langham 1982, Cash 1980]
Activators (+) in Rattus norvegicus: 3-Hydroxyanthranilate (145% increase in pyridoxine 5-phosphate oxidase activity, 28% increase in pyridoxamine 5-phosphate oxidase activity) [Takeuchi 1985]; 3-hydroxykynurenine (125% increase in pyridoxine 5-phosphate oxidase activity, 20% increase in pyridoxamine 5-phosphate oxidase activity) [Takeuchi 1985]; 5-hydroxyindolacetate (125% increase in pyridoxine 5-phosphate oxidase activity, 9% increase in pyridoxamine 5-phosphate oxidase activity) [Takeuchi 1985]; 5-hydroxytryptamine (20% increase in pyridoxamine 5-phosphate oxidase activity) [Takeuchi 1985]; tryptamine (27% increase in pyridoxamine 5-phosphate oxidase activity) [Takeuchi 1985]; xanthurenate (21% increase in pyridoxine 5-phosphate oxidase activity) [Takeuchi 1985]
Inhibitors (-) in Rattus norvegicus: no inhibition by tryptophan metabolites [Takeuchi 1985]; pyridoxamine 5'-phosphate (substrate inhibition above 0.0006 mM) [Takeuchi 1985]; pyridoxal 5'-phosphate (competitive inhibition) [Merrill 1978]
KM in Rattus norvegicus: 0.00092 mM for pyridoxine 5'-phosphate [Takeuchi 1985]; 0.01 mM for pyridoxamine 5'-phosphate [Takeuchi 1985]; 0.00065 mM for N-Phosphopyridoxyl tryptamine [Langham 1982]; 0.004 mM for pyridoxine 5'-phosphate (enzyme activity in liver homogenate) [Merrill 1978]; 0.008 mM for pyridoxamine 5'-phosphate (enzyme activity in liver homogenate) [Merrill 1978]; 0.022 mM for pyridoxine 5'-phosphate (enzyme activity in liver homogenate in the presence of 0.005 mM pyridoxal 5'-phosphate) [Merrill 1978]; 0.039 mM for pyridoxamine 5'-phosphate (enzyme activity in liver homogenate in the presence of 0.005 mM pyridoxal 5'-phosphate) [Merrill 1978]
Specific activity in Rattus norvegicus: 0.138 µmol/min/mg [Takeuchi 1985]; 0.15 µmol/min/mg [Nutter 1983]; development of a radiometric assay method, enzyme activity in erythrocytes and other tissues, overview [Langham 1982]; purified enzyme [Cash 1980]; 1.708 µmol/min/mg [Cash 1980]
Function in Rattus norvegicus: neurological diseases lead to upregulation of PNPO, immunoreactivities are mainly increased in glutamatergic principal neurons, dentate granule cells and CA1 pyramidal cells, and astrocytes independently of 4-aminobutyric acid levels, overview [Kwak 2009]; physiological function (upregulation of PNPO expression may be involved in dendritic spine reorganization, which in turn, promotes the reverberation of recurrent excitatory networks in the hippocampus following status epilepticus. Activity-dependent regulation of PLP synthetic enzyme levels may play a role in tissue excitability in the hippocampus via various pathways) [Kwak 2009]
Expression in Rattus norvegicus: up-regulated (PNPO immunoreactivities are significantly increased in the rat hippocampus accompanied by reductions in paired-pulse inhibition at 1 day and 1 week after status epilepticus) [Kwak 2009]
Source tissue in Rattus norvegicus: liver [Takeuchi 1985, Langham 1982, Merrill 1978]; brain [Langham 1982, Cash 1980, Kwak 2009]; erythrocyte [Langham 1982]; heart [Langham 1982]; intestine [Langham 1982]; kidney [Langham 1982]; lung [Langham 1982]; muscle [Langham 1982]; spleen [Langham 1982]; dentate gyrus [Kwak 2009]; granule cell [Kwak 2009]; hippocampus (PNPO immunoreactivities are significantly increased in the rat hippocampus accompanied by reductions in paired-pulse inhibition at 1 day and 1 week after status epilepticus) [Kwak 2009]; immunohistochemic analysis, overview [Kwak 2009]; neuron [Kwak 2009]; pyramidal cell (Cornu Ammonis 1 pyramidal cells) [Kwak 2009]
Subunits in Rattus norvegicus: x * 25000-28000, assumed to be a dimer, SDS-PAGE [Nutter 1983]
pH optimum in Rattus norvegicus: 8 (assay at) [Langham 1982]; 11 (assay at) [Cash 1980]
Temperature optimum in Rattus norvegicus: 37 °C (assay at) [Langham 1982, Cash 1980]
Purification in Rattus norvegicus: affinity chromatography [Cash 1980]; native enzyme 3175fold from brain by pyridoxyl and phosphopyridoxyl affinity chromatography, gel filtration, and anion exchange chromatography, to homogeneity [Cash 1980]
Application in Rattus norvegicus: analysis (pyridoxamine phosphate oxidase assay applicable for measuring activity in erythrocytes) [Langham 1982]
Substrates and products in Drosophila melanogaster: pyridoxamine 5'-phosphate + H2O + O2 -> pyridoxal 5'-phosphate + NH3 + H2O2 [Mascolo 2020]; pyridoxine 5'-phosphate + O2 -> pyridoxal 5'-phosphate + H2O2 [Mascolo 2020]
Inhibitors (-) in Drosophila melanogaster: 1-(propan-2-yl)-6-[2-[4-(propan-2-yl)phenoxy]ethoxy]-1,3-dihydro-2H-benzimidazol-2-one [Mascolo 2020]; 1-ethyl-6-[2-(3-fluorophenoxy)ethoxy]-1,3-dihydro-2H-benzimidazol-2-one [Mascolo 2020]; 1-ethyl-6-[2-[4-(propan-2-yl)phenoxy]ethoxy]-1,3-dihydro-2H-benzimidazol-2-one [Mascolo 2020]; 1-ethyl-6-[[4-(trifluoromethyl)phenyl]methoxy]-1,3-dihydro-2H-benzimidazol-2-one [Mascolo 2020]; 1-methyl-6-(3-phenylpropoxy)-1,3-dihydro-2H-benzimidazol-2-one [Mascolo 2020]; 5-[(3,4-dichlorophenyl)methoxy]-1,3-dihydro-2H-indol-2-one [Mascolo 2020]; 5-[(3,4-dichlorophenyl)methoxy]-1H-indole-2,3-dione [Mascolo 2020]; 5-[(3,4-dichlorophenyl)methoxy]-3,3-dimethyl-1,3-dihydro-2H-indol-2-one [Mascolo 2020]; 5-[(3-chlorophenyl)methoxy]-1H-indole-2,3-dione [Mascolo 2020]; 5-[(3-chlorophenyl)methoxy]-3,3-dimethyl-1,3-dihydro-2H-indol-2-one [Mascolo 2020]; 5-[(3-fluorophenyl)methoxy]-3-(propan-2-yl)-1,3-dihydro-2H-indol-2-one [Mascolo 2020]; 5-[(4-fluorophenyl)methoxy]-1,3-dihydro-2H-indol-2-one [Mascolo 2020]; 5-[(4-fluorophenyl)methoxy]-1H-indole-2,3-dione [Mascolo 2020]; 5-[2-(4-fluorophenyl)ethoxy]-1,3-dihydro-2H-indol-2-one [Mascolo 2020]; 5-[2-(4-fluorophenyl)ethoxy]-1H-indole-2,3-dione [Mascolo 2020]; 6-[(3,4-dichlorophenyl)methoxy]-1-methyl-1,3-dihydro-2H-benzimidazol-2-one [Mascolo 2020]; 6-[(3-chlorophenyl)methoxy]-1-methyl-1,3-dihydro-2H-benzimidazol-2-one [Mascolo 2020]; 6-[(4-chlorophenyl)methoxy]-1-methyl-1,3-dihydro-2H-benzimidazol-2-one [Mascolo 2020]
IC50 in Drosophila melanogaster: 0.003 mM for 5-[(3,4-dichlorophenyl)methoxy]-1H-indole-2,3-dione (pH and temperature not specified in the publication) [Mascolo 2020]; 0.046 mM for 5-[(3-chlorophenyl)methoxy]-1H-indole-2,3-dione (pH and temperature not specified in the publication) [Mascolo 2020]; 0.073 mM for 5-[(4-fluorophenyl)methoxy]-1H-indole-2,3-dione (pH and temperature not specified in the publication) [Mascolo 2020]; 0.102 mM for 5-[2-(4-fluorophenyl)ethoxy]-1H-indole-2,3-dione (pH and temperature not specified in the publication) [Mascolo 2020]; 7.68 mM for 6-[(3,4-dichlorophenyl)methoxy]-1-methyl-1,3-dihydro-2H-benzimidazol-2-one (pH and temperature not specified in the publication) [Mascolo 2020]; 17.17 mM for 5-[(3,4-dichlorophenyl)methoxy]-1,3-dihydro-2H-indol-2-one (pH and temperature not specified in the publication) [Mascolo 2020]; 24.94 mM for 5-[(4-fluorophenyl)methoxy]-1,3-dihydro-2H-indol-2-one (pH and temperature not specified in the publication) [Mascolo 2020]; 34.3 mM for 6-[(3-chlorophenyl)methoxy]-1-methyl-1,3-dihydro-2H-benzimidazol-2-one (pH and temperature not specified in the publication) [Mascolo 2020]; 56.4 mM for 6-[(4-chlorophenyl)methoxy]-1-methyl-1,3-dihydro-2H-benzimidazol-2-one (pH and temperature not specified in the publication) [Mascolo 2020]; 59.63 mM for 1-methyl-6-(3-phenylpropoxy)-1,3-dihydro-2H-benzimidazol-2-one (pH and temperature not specified in the publication) [Mascolo 2020]; 66.72 mM for 1-(propan-2-yl)-6-[2-[4-(propan-2-yl)phenoxy]ethoxy]-1,3-dihydro-2H-benzimidazol-2-one (pH and temperature not specified in the publication) [Mascolo 2020]; 116.8 mM for 5-[(3,4-dichlorophenyl)methoxy]-1H-indole-2,3-dione (pH and temperature not specified in the publication) [Mascolo 2020]; 132.4 mM for 5-[(3,4-dichlorophenyl)methoxy]-3,3-dimethyl-1,3-dihydro-2H-indol-2-one (pH and temperature not specified in the publication) [Mascolo 2020]; 184.1 mM for 1-ethyl-6-[[4-(trifluoromethyl)phenyl]methoxy]-1,3-dihydro-2H-benzimidazol-2-one (pH and temperature not specified in the publication) [Mascolo 2020]; 190.1 mM for 5-[2-(4-fluorophenyl)ethoxy]-1,3-dihydro-2H-indol-2-one (pH and temperature not specified in the publication) [Mascolo 2020]; 190.5 mM for 1-ethyl-6-[2-(3-fluorophenoxy)ethoxy]-1,3-dihydro-2H-benzimidazol-2-one (pH and temperature not specified in the publication) [Mascolo 2020]; 234.6 mM for 5-[(4-fluorophenyl)methoxy]-1H-indole-2,3-dione (pH and temperature not specified in the publication) [Mascolo 2020]; 277.6 mM for 1-ethyl-6-[2-[4-(propan-2-yl)phenoxy]ethoxy]-1,3-dihydro-2H-benzimidazol-2-one (pH and temperature not specified in the publication) [Mascolo 2020]
IC50 in Drosophila melanogaster: 279 mM for 5-[(3-chlorophenyl)methoxy]-3,3-dimethyl-1,3-dihydro-2H-indol-2-one (pH and temperature not specified in the publication) [Mascolo 2020]; 310.9 mM for 5-[(3-chlorophenyl)methoxy]-1H-indole-2,3-dione (pH and temperature not specified in the publication) [Mascolo 2020]; 396.6 mM for 5-[(3-fluorophenyl)methoxy]-3-(propan-2-yl)-1,3-dihydro-2H-indol-2-one (pH and temperature not specified in the publication) [Mascolo 2020]
Function in Drosophila melanogaster: metabolism (the enzyme is important for DNA integrity and glucose homeostasis maintenance in Drosophila) [Mascolo 2020]
Substrates and products in Sus scrofa: 5'-phospho-pyridoxyl-3-alanine + H2O + O2 -> pyridoxal 5'-phosphate + alanine + H2O2 [Churchich 1984]; 5'-phospho-pyridoxyl-3-aminobenzoate + H2O + O2 -> pyridoxal 5'-phosphate + 3-aminobenzoate + H2O2 [Churchich 1984]; 5'-phospho-pyridoxyl-3-L-alanine + H2O + O2 <=> pyridoxal 5'-phosphate + L-alanine + H2O2 [Churchich 1984]; 5'-phospho-pyridoxyl-4-aminobenzoate + H2O + O2 -> pyridoxal 5'-phosphate + 4-aminobenzoate + H2O2 [Churchich 1984]; 5'-phospho-pyridoxyl-4-aminobutyrate + H2O + O2 -> pyridoxal 5'-phosphate + 4-aminobutyrate + H2O2 [Churchich 1984]; 5'-phospho-pyridoxyl-4-aminonitrobenzene + H2O + O2 -> pyridoxal 5'-phosphate + 4-aminonitrobenzene + H2O2 [Churchich 1984]; 5'-phospho-pyridoxyl-4-aminophenol + H2O + O2 -> pyridoxal 5'-phosphate + 4-aminophenol + H2O2 [Churchich 1984]; 5'-phospho-pyridoxyl-5-aminovalerate + H2O + O2 -> pyridoxal 5'-phosphate + 5-aminovalerate + H2O2 [Churchich 1984]; 5'-phospho-pyridoxyl-aniline + H2O + O2 -> pyridoxal 5'-phosphate + aniline + H2O2 [Churchich 1984]; pyridoxamine 5'-phosphate + H2O + O2 -> pyridoxal 5'-phosphate + NH3 + H2O2 [Churchich 1984]; pyridoxine 5'-phosphate + H2O + O2 -> pyridoxal 5'-phosphate + H2O2 [Churchich 1984]
Cofactors in Sus scrofa: FMN (flavoprotein) [Churchich 1984]; FMN (binds 1 mol of FMN per mol of dimer) [Churchich 1984]
Inhibitors (-) in Sus scrofa: pyridoxal 5'-phosphate [Churchich 1984]; pyridoxaloxime 5'-phosphate (competitive inhibition) [Churchich 1984]
KM in Sus scrofa: 0.01 mM for 5'-phospho-pyridoxyl-aniline [Churchich 1984]; 0.01 mM for 5'-phospho-pyridoxyl-3-aminobenzoate [Churchich 1984]; 0.01 mM for 5'-phospho-pyridoxyl-4-aminobenzoate [Churchich 1984]; 0.013 mM for pyridoxine 5'-phosphate [Churchich 1984]; 0.03 mM for pyridoxine 5'-phosphate [Churchich 1984]; 0.03 mM for 5'-phospho-pyridoxyl-4-aminobutyrate [Churchich 1984]; 0.035 mM for 5'-phospho-pyridoxyl-3-L-alanine [Churchich 1984]; 0.1 mM for pyridoxamine-5'-phosphate [Churchich 1984]
kcat in Sus scrofa: 0.004 s-1 for 5'-phospho-pyridoxyl-p-aminophenol [Churchich 1984]; 0.009 s-1 for pyridoxamine 5'-phosphate [Churchich 1984]; 0.01 s-1 for 5'-phospho-pyridoxyl-aniline [Churchich 1984]; 0.035 s-1 for 5'-phospho-pyridoxyl-5-aminovalerate [Churchich 1984]; 0.04 s-1 for 5'-phospho-pyridoxyl-3-alanine [Churchich 1984]; 0.04 s-1 for 5'-phospho-pyridoxyl-4-aminobutyrate [Churchich 1984]; 0.09 s-1 for pyridoxine 5'-phosphate [Churchich 1984]; 0.1 s-1 for 5'-phospho-pyridoxyl-3-aminobenzoate [Churchich 1984]; 0.1 s-1 for 5'-phospho-pyridoxyl-p-aminonitrobenzene [Churchich 1984]
Specific activity in Sus scrofa: 0.09 µmol/min/mg [Churchich 1984]
Source tissue in Sus scrofa: brain [Churchich 1984]
Subunits in Sus scrofa: dimer (2 * 30000, drastic denaturation conditions: 0.1% SDS and 2-mercaptoethanol, SDS-PAGE) [Churchich 1984]
Molecular weight in Sus scrofa: 30000 Da (2 * 30000, drastic denaturation conditions: 0.1% SDS and 2-mercaptoethanol, SDS-PAGE) [Churchich 1984]; 60000 Da (polyacrylamide gradient gel electrophoresis) [Churchich 1984]
Natural substrates and products in Mycobacterium tuberculosis: the enzyme does not recognize pyridoxamine 5'-phosphate as substrate [Mashalidis 2011]; pyridoxine 5'-phosphate + H2O + O2 -> pyridoxal 5'-phosphate + H2O2 [Mashalidis 2011]; pyridoxine 5'-phosphate + O2 -> pyridoxal 5'-phosphate + H2O2 [Sathish Kumar 2016, Ankisettypalli 2016]; pyridoxamine 5'-phosphate + H2O + O2 -> pyridoxal 5'-phosphate + NH3 + H2O2 [Ankisettypalli 2016]
Cofactors in Mycobacterium tuberculosis: FMN (contains one FMN molecule per dimer) [Mashalidis 2011]; FMN [Sathish Kumar 2016]
KM in Mycobacterium tuberculosis: 0.36 mM for pyridoxine 5'-phosphate (in 25 mM potassium phosphate, pH 7.8 and 25°C) [Mashalidis 2011]
kcat in Mycobacterium tuberculosis: 0.01 s-1 for pyridoxine 5'-phosphate (in 25 mM potassium phosphate, pH 7.8 and 25°C) [Mashalidis 2011]
kcat/KM in Mycobacterium tuberculosis: 0.028 mM-1 s-1 for pyridoxine 5'-phosphate (in 25 mM potassium phosphate, pH 7.8 and 25°C) [Mashalidis 2011]
Subunits in Mycobacterium tuberculosis: More structure modeling and analysis, overview [Biswal 2005]; x * 15000, recombinant detagged enzyme, SDS-PAGE [Biswal 2006]; homodimer (2 * 27000, SDS-PAGE) [Mashalidis 2011]
Molecular weight in Mycobacterium tuberculosis: 15000 Da (x * 15000, recombinant detagged enzyme, SDS-PAGE) [Biswal 2006]; 27000 Da (2 * 27000, SDS-PAGE) [Mashalidis 2011]; 54000 Da (gel filtration) [Mashalidis 2011]; 55380 Da (nano-ESI mass spectroscopy) [Mashalidis 2011]
Crystal structure in Mycobacterium tuberculosis: purified recombinant enzyme from strain Rv1155, sitting drop vapour diffusion method, 9 mg/ml enzyme in 50 mM Tris-HCl, pH 8.0, 25-50 mM KF, and 10 mM glutathione, mixed with an equal volume of precipitation solution containing 0.1 M HEPES, pH 7.5, 8% ethylene glycol, and 10% PEG 8000, macroseeding with hanging drops containing equal volumes of protein and precipitation solutions overnight prior to seeding, 1-2 weeks, cryoprotection by 30% ethylene glycol, X-ray diffraction structure determination and analysis at 1.7-2.2 A, modeling [Biswal 2005]; purified recombinant enzyme from strain Rv2074, sitting drop vapour diffusion method in microtiter plates at room temperature, 12 mg/ml enzyme in 50 mM Tris-HCl, pH 8.0, 5 mM DTT, and glutathione, mixed with an equal volume of precipitation solution containing 0.2 M sodium citrate, pH 5.0, 30% glycerol, and 20% PEG 4000, hanging drop vapour diffusion with 0.5 ml protein and 1 ml precipitation solutions mixed, 1-2 weeks, cryoprotection by 30% glycerol, X-ray diffraction structure determination and analysis at 2.0 A, modeling [Biswal 2006]
Cloning in Mycobacterium tuberculosis: expression of the GST-tagged enzyme from strain Rv1155 in Escherichia coli strain BL21(DE3) [Biswal 2005]; expression of GST-tagged wild-type and of GST-tagged selenomethionine-labeled enzymes from strain Rv2074 in Escherichia coli strain BL21(DE3) [Biswal 2006]; expressed in Escherichia coli BL21(DE3) cells [Mashalidis 2011]
Purification in Mycobacterium tuberculosis: recombinant GST-tagged enzyme from Escherichia coli strain BL21(DE3) by glutathione affinity chromatography, removal of the GST-tag by rTEV protease, followed by dialysis and ultrafiltration [Biswal 2005]; recombinant GST-tagged wild-type and of GST-tagged selenomethionine-labeled enzymes from Escherichia coli strain BL21(DE3) by glutathione affinity chromatography, removal of the GST-tags by rTEV protease, followed by dialysis and ultrafiltration [Biswal 2006]; Ni-NTA column chromatography [Mashalidis 2011]; HisTrap nickel-affinity column chromatography and Superdex 200 gel filtration [Ankisettypalli 2016]
Natural substrates and products in Arabidopsis thaliana: pyridoxamine 5'-phosphate + H2O + O2 -> pyridoxal 5'-phosphate + NH3 + H2O2 [Sang 2011]; pyridoxine 5'-phosphate + H2O + O2 -> pyridoxal 5'-phosphate + H2O2 [Sang 2011]
Substrates and products in Arabidopsis thaliana: pyridoxamine 5'-phosphate + FMN + H2O + 2 H+ -> pyridoxal 5'-phosphate + FMNH2 + NH3 [Sang 2007]; pyridoxine 5'-phosphate + FMN -> pyridoxal 5'-phosphate + FMNH2 [Sang 2007]
Cofactors in Arabidopsis thaliana: FMN [Sang 2007]
Function in Arabidopsis thaliana: malfunction (an RNAi mutant shows sensitivity to high light) [Sang 2011]; physiological function (the enzyme plays a role in resistance to photooxidative damage as well as root development) [Sang 2011]; metabolism (the enzyme is in ethylene-induced auxin biosynthesis in the Arabidopsis root) [Kim 2018]
Expression in Arabidopsis thaliana: down-regulated (enzyme expression is down-regulated by exposure to drought (15%) and NaCl (43%). mRNA levels are also reduced by growth in the dark to 62%. Jasmonic acid treatment slightly decreases (20%) the level of mRNA after 8 h treatment) [Sang 2011]; no substantial change in level occurs by exposure to UV irradiation [Sang 2011]; up-regulated (enzyme expression is up-regulated by light, heat shock (80% within 1 h), absicsic acid (43% after 4 h) and ethylene treatments (33% after 8 h)) [Sang 2011]
Localisation in Arabidopsis thaliana: chloroplast (the enzyme contains an N-terminal chloroplast transit peptide) [Sang 2007]; chloroplast [Sang 2011]
Source tissue in Arabidopsis thaliana: flower (lowest expression) [Sang 2011]; leaf (highest expression) [Sang 2011]; root [Sang 2011, Kim 2018]; stem [Sang 2011]
Subunits in Arabidopsis thaliana: the enzyme contains an N-terminal chloroplast transit peptide, a long Yjef_N domain, and a C-terminal pyridox_oxidase domain [Sang 2007]; x * 49000, SDS-PAGE [Sang 2011]
Molecular weight in Arabidopsis thaliana: 49000 Da (x * 49000, SDS-PAGE) [Sang 2011]
Cloning in Arabidopsis thaliana: gene AT5g49970, DNA and amino acid sequence determination and analysis, functional expression with and without N-terminal chloroplast transit peptide in Escherichia coli, functional complementation of a oxidation-sensitive Saccharomyces cerevisiae PDX3 knockout mutant [Sang 2007]
Natural substrates and products in Bombyx mori: pyridoxamine 5'-phosphate + H2O + O2 -> pyridoxal 5'-phosphate + NH3 + H2O2 [Huang 2009]; pyridoxine 5'-phosphate + H2O + O2 -> pyridoxal 5'-phosphate + H2O2 [Huang 2009]
Subunits in Bombyx mori: dimer (2 * 29000, recombinant enzyme, SDS-PAGE) [Huang 2009]; each monomer containing nine antiparallel beta-strands and five alpha-helical segments, secondary structure and three-dimensional structure, homology modelling, overview [Huang 2009]
Molecular weight in Bombyx mori: 29000 Da (2 * 29000, recombinant enzyme, SDS-PAGE) [Huang 2009]; 60000 Da (recombinant enzyme, native PAGE) [Huang 2009]
pH optimum in Bombyx mori: 9 (recombinant enzyme) [Huang 2009]
pH range in Bombyx mori: 7-10.5 [Huang 2009]
Temperature optimum in Bombyx mori: 37 °C (assay at) [Huang 2009]
Cloning in Bombyx mori: PNPO gene, DNA and amino acid sequence determination and analysis, genomic organization, expression in Escherichia coli strain BL21 (DE3) [Huang 2009]
Purification in Bombyx mori: recombinant enzyme from Escherichia coli strain BL21 (DE3) to homogeneity [Huang 2009]

Enzyme: EC 1.4.3.5: pyridoxal 5'-phosphate synthase.
Protein in Saccharomyces cerevisiae: studied in [Tsuge 1984, Tsuge 1978a, Tsuge 1980, Tsuge 1979, Domitrovic 2015]; strains FL100 and AL114 [Loubbardi 1995]
Names used in Saccharomyces cerevisiae: PMP oxidase [Domitrovic 2015]; pyridoxinamine 5'-phosphate oxidase [Domitrovic 2015]; Ylr456w [Domitrovic 2015]; Ypr172w [Domitrovic 2015]
Protein in Rattus norvegicus: studied in [Takeuchi 1985, Langham 1982, Merrill 1978, Cash 1980]; no activity in Morris hepatoma 7777 cells [Nutter 1983]; male sprague-dawley rats [Kwak 2009]
Names used in Rattus norvegicus: pyridoxamine (pyridoxine) 5'-phosphate oxidase [Langham 1982]; pyridoxamine (pyridoxine) 5-phosphate:O2 oxidoreductase (deaminating) [Langham 1982]; pyridoxamine 5'-phosphate oxidase [Cash 1980]; pyridoxamine-5-phosphate oxidase [Cash 1980]; PNPO [Kwak 2009]; pyridoxal 5'-phosphate synthetic enzyme [Kwak 2009]; pyridoxine-5'-phosphate oxidase [Kwak 2009]
Protein in Drosophila melanogaster: sgll (Q9VHZ5) [Mascolo 2020]
Names used in Drosophila melanogaster: pyridoxine/pyridoxamine 5'-phosphate oxidase [Mascolo 2020]; sgll [Mascolo 2020]; Sgll/PNPO [Mascolo 2020]
Protein in Sus scrofa: studied in [Churchich 1984]
Protein in Mycobacterium tuberculosis: Rv1155 (O06553) (strains H37Rv and Rv1155) [Biswal 2005]; studied in [Biswal 2006, Mashalidis 2011, Ankisettypalli 2016]; Rv1155 (O06553) [Sathish Kumar 2016]
Names used in Mycobacterium tuberculosis: pyridoxine 5'-phosphate oxidase [Biswal 2005, Biswal 2006, Sathish Kumar 2016]; PNPOx [Biswal 2006, Mashalidis 2011, Ankisettypalli 2016]; PdxH [Ankisettypalli 2016]; pyridoxine/pyridoxamine 5'-phosphate oxidase [Ankisettypalli 2016]
Protein in Arabidopsis thaliana: gene AT5g49970 [Sang 2007]; studied in [Sang 2011]; PPOX1 (Q9LTX3) (ecotype Columbia-0) [Kim 2018]
Names used in Arabidopsis thaliana: PPOX [Sang 2007, Sang 2011]; pyridoxine (pyridoxamine) 5'-phosphate oxidase [Sang 2007]; PNP/PMP oxidase [Sang 2011]; pyridoxine/pyridoxamine phosphate oxidase [Sang 2011]; PDX3 [Kim 2018]; pyridoxine/pyridoxamine 5'-phosphate oxidase [Kim 2018]
Protein in Bombyx mori: PNPO (Q1PCB0) (single copy PNPO gene) [Huang 2009]
Names used in Bombyx mori: PNPO [Huang 2009]; pyridoxine 5'-phosphate oxidase [Huang 2009]

References:
[Takeuchi 1985] Takeuchi, F.; Tsubouchi, R.; Shibata, Y. Effect of tryptophan metabolites on the activities of rat liver pyridoxal kinase and pyridoxamine 5-phosphate oxidase in vitro (1985), Biochem. J., 227, 537-544.
[Tsuge 1984] Tsuge, H.; Okada, T. Immobilization of yeast pyridoxaminephosphate oxidase to halogenacetyl polysaccharides (1984), Biotechnol. Bioeng., 26, 412-418.
[Churchich 1984] Churchich, J.E. Brain pyridoxine-5-phosphate oxidase. A dimeric enzyme containing one FMN site (1984), Eur. J. Biochem., 138, 327-332.
[Nutter 1983] Nutter, L.M.; Meisler, N.T.; Thanassi, J.W. Absence of pyridoxine- (pyridoxamine-) 5-phosphate oxidase in Morris hepatoma 7777 (1983), Biochemistry, 22, 1599-1604.
[Langham 1982] Langham, L.; Garber, B.M.; Roe, D.A.; Kazarinoff, M.N. A radiometric assay of pyridoxamine (pyridoxine) 5-phosphate oxidase (1982), Anal. Biochem., 125, 329-334.
[Tsuge 1978a] Tsuge, H.; Sen-Maru, K.; Ohashi, K. Immobilization of yeast pyridoxamine (pyridoxine) 5-phosphate oxidase by organomercurial agarose (1978), FEBS Lett., 93, 331-334.
[Merrill 1978] Merrill, A.H.; Horiike, K.; McCormick, D.B. Evidence for the regulation of pyridoxal 5-phosphate formation in liver by pyridoxamine (pyridoxine) 5 -phosphate oxidase (1978), Biochem. Biophys. Res. Commun., 83, 984-990.
[Cash 1980] Cash, C.D.; Maitre, M.; Rumigny, J.F.; Mandel, P. Rapid purification by affinity chromatography of rat brain pyridoxal kinase and pyridoxamine-5-phosphate oxidase (1980), Biochem. Biophys. Res. Commun., 96, 1755-1760.
[Tsuge 1980] Tsuge, H.; Ozeki, K.; Ohashi, K. Molecular and enzymatic properties of pyridoxamine (pyridoxine) 5'-phosphate oxidase from baker's yeast (1980), Agric. Biol. Chem., 44, 2329-2335.
[Tsuge 1979] Tsuge, H.; Ozeki, K.; Sen-Maru, K.; Ohashi, K. Purification and properties of pyridoxamine (pyridoxine) 5'-phosphate oxidase from baker's yeast (1979), Agric. Biol. Chem., 43, 1801-1807.
[Loubbardi 1995] Loubbardi, A.; Marcireau, C.; Karst, F.; Guilloton, M. Sterol uptake induced by an impairment of pyridoxal phosphate synthesis in Saccharomyces cerevisiae: cloning and sequencing of the PDX3 gene encoding pyridoxine (pyridoxamine) phosphate oxidase (1995), J. Bacteriol., 177, 1817-1823.
[Biswal 2005] Biswal, B.K.; Cherney, M.M.; Wang, M.; Garen, C.; James, M.N. Structures of Mycobacterium tuberculosis pyridoxine 5'-phosphate oxidase and its complexes with flavin mononucleotide and pyridoxal 5'-phosphate (2005), Acta Crystallogr. Sect. D, 61, 1492-1499.
[Biswal 2006] Biswal, B.K.; Au, K.; Cherney, M.M.; Garen, C.; James, M.N. The molecular structure of Rv2074, a probable pyridoxine 5'-phosphate oxidase from Mycobacterium tuberculosis, at 1.6 angstroms resolution (2006), Acta Crystallogr. Sect. F, 62, 735-742.
[Sang 2007] Sang, Y.; Barbosa, J.M.; Wu, H.; Locy, R.D.; Singh, N.K. Identification of a pyridoxine (pyridoxamine) 5'-phosphate oxidase from Arabidopsis thaliana (2007), FEBS Lett., 581, 344-348.
[Kwak 2009] Kwak, S.E.; Kim, J.E.; Kim, D.W.; Kwon, O.S.; Choi, S.Y.; Kang, T.C. Enhanced pyridoxal 5-phosphate synthetic enzyme immunoreactivities do not contribute to GABAergic inhibition in the rat hippocampus following pilocarpine-induced status epilepticus (2009), Neuroscience, 159, 1108-1118.
[Huang 2009] Huang, S.H.; Shi, R.J.; Zhang, J.Y.; Wang, Z.; Huang, L.Q.; Insect Mol. Biol. 18, 365-371 (2009) Cloning and characterization of a pyridoxine 5'-phosphate oxidase from silkworm, Bombyx mori
[Sang 2011] Sang, Y.; Locy, R.D.; Goertzen, L.R.; Rashotte, A.M.; Si, Y.; Kang, K.; Singh, N.K. Expression, in vivo localization and phylogenetic analysis of a pyridoxine 5-phosphate oxidase in Arabidopsis thaliana (2011), Plant Physiol. Biochem., 49, 88-95.
[Mashalidis 2011] Mashalidis, E.H.; Mukherjee, T.; Sled?, P.; Matak-Vinkovi?, D.; Boshoff, H.; Abell, C.; Barry, C.E. Rv2607 from Mycobacterium tuberculosis is a pyridoxine 5-phosphate oxidase with unusual substrate specificity (2011), PLoS ONE, 6, e27643.
[Sathish Kumar 2016] Sathish Kumar, M.; Jaleel, U. Molecular docking studies of PA-824 with pyridoxine 5'-phosphate oxidase (2016), Biol. Med. (Aligarh), 8, 274 .
[Ankisettypalli 2016] Ankisettypalli, K.; Cheng, J.J.; Baker, E.N.; Bashiri, G. PdxH proteins of Mycobacteria are typical members of the classical pyridoxine/pyridoxamine 5-phosphate oxidase family (2016), FEBS Lett., 590, 453-460 .
[Domitrovic 2015] Domitrovic, T.; Raymundo, D.P.; da Silva, T.F.; Palhano, F.L. Experimental evidence for a revision in the annotation of putative pyridoxamine 5-phosphate oxidases P(N/M)P from fungi (2015), PLoS ONE, 10, e0136761 .
[Mascolo 2020] Mascolo, E.; Amoroso, N.; Saggio, I.; Merigliano, C.; Verni, F. Pyridoxine/pyridoxamine 5-phosphate oxidase (Sgll/PNPO) is important for DNA integrity and glucose homeostasis maintenance in Drosophila (2020), J. Cell. Physiol., 235, 504-512 .
[Kim 2018] Kim, G.; Jang, S.; Yoon, E.K.; Lee, S.A.; Dhar, S.; Kim, J.; Lee, M.M.; Lim, J. Involvement of pyridoxine/pyridoxamine 5-phosphate oxidase (PDX3) in ethylene-induced auxin biosynthesis in the Arabidopsis root (2018), Mol. Cells, 41, 1033-1044 .